BASP1 (brain abundant, membrane attached signal protein 1)
Signalling relations curated in SPIKE. Organism: Homo sapiens.

- Upstream: MYC inhibits (-) BASP1 by transcription regulation. MYC putative target genes [Zeller 2006, PMID 17093053]
- Interacts with: MPRIP [PMID 14743216]; RIPK3 (IP) [PMID 14743216]